Zalcitabine Drug Metabolism Action Pathway (SMP0143375, PW145043)

Organism: Homo sapiens
Category: Metabolite Pathway / Drug Action

Compounds and other labels in the diagram:
Zalcitabine